# dynein regulatory complex subunit 4
KEGG ortholog K19942
Symbol: GAS8, DRC4

[Diseases]
* Primary ciliary dyskinesia (H00564)

[Functional classification]
* KEGG Orthology (KO) > Brite Hierarchies > Protein families: genetic information processing > Membrane trafficking
* KEGG Orthology (KO) > Brite Hierarchies > Protein families: signaling and cellular processes > Cilium and associated proteins
* Membrane trafficking > Exocytosis > Small GTPases and associated proteins > Rab associated proteins
* Cilium and associated proteins > Motile cilia and associated proteins > Nexin-dynein regulatory complex

[Genes in model organisms]
* Homo sapiens (human): DRC4
* Mus musculus (house mouse): Drc4
* Drosophila melanogaster (fruit fly): Gas8
* Caenorhabditis elegans (nematode): gasr-8
* Rattus norvegicus (rat): Drc4
* Danio rerio (zebrafish): drc4

[References]
* Nishimura N et al. Interaction of Rab3B with microtubule-binding protein Gas8 in NIH 3T3 cells. Arch Biochem Biophys 474:136-42 (2008) PMID:18396146
